Text mining of the figure suggests these Homo sapiens genes: MYO7A, GER, CS

Caption: (A) Transverse section through the cochlea on E15.5. (B-D) High magnification views of the apical, mid and basal turns of an E15.5 cochlea. (B) Dkk3 expression was not observed. (C) Dkk3 was detected in the GER. (D) Dkk3 was detected in the GER adjacent to a single inner hair cell (labeled in red with hair cell marker Myo7a). (E) Transverse section through a cochlea on P0. Dkk3 was detected in all three turns of the cochlea. (F-G) High magnification views of the apical, mid and basal turns. (F) Dkk3 was detected at low levels in luminal cells of the GER. (G, H) Dkk3 was detected at high levels in the GER. (I) Transverse section through a P6 cochlea. Dkk3 expression was down regulated. Hair cells were labeled by Myo7a (red). (J) Transverse section through a P30 cochlea showing Dkk3 expression at the inner edge of spiral limbus and broadly in the stria vascularis. Abbreviations: PSE: prosensory epithelium; GER: greater epithelial ridge; LER: lesser epithelial ridge; HC: hair cell; Asterisk (*): inner hair cell; OHC: outer hair cell; SV: stria vascularis.
Paper: Comprehensive Expression of Wnt Signaling Pathway Genes during Development and Maturation of the Mouse Cochlea. Ruishuang Geng, et al. PLoS One. 2016;11(2):e0148339. PMC4747503, F5
Pathway figure: Comprehensive Expression of Wnt Signaling Pathway Genes during Development and Maturation of the Mouse Cochlea
